Diagrammatic depiction of the chemical cascade involved in AD and normal long-term memory consolidation through PRO
Propranolol reinstates mitochondrial dynamics and synaptic memory pathways through CaMKII/CREB–BDNF/ PKMζ cascades in an AD-like rat model. Medha Pinky, et al. Front Aging Neurosci. 2026 May 29;18(NA). PMC13261808, F8

Diagrammatic depiction of the chemical cascade involved in AD and normal long-term memory consolidation through PRO. Normal Condition: By facilitating the exocytosis of several receptors on postsynaptic neurons’ surface, activation of CaMKII strengthens synapses by altering their plasticity. Furthermore, CaMKII promotes the phosphorylation of CREB via MAPKs and aids in the production of PKMζ. Further phosphorylation of PKC and increased BDNF transcription are caused by phosphorylated CREB, which also facilitates Arc protein translation. Furthermore, BDNF increases the trafficking of AMPA receptors to the cell surface and binds to its TrkB receptor, which is present at the surface. This increases synaptic strength and speeds up the consolidation of long-term memory. AD Condition: In contrast, binding of Aβ peptide to NMDA receptors causes these channels to open for a longer period and a greater Ca2+ influx, which overactivates CaMKII and triggers the apoptotic pathway. AD-related genes like APP also encourage Ca2+ to bind to calcineurin (CaN) rather than calmodulin (CaM), which facilitates LTD rather than LTP. By decreasing AMPA receptor trafficking to the cell surface, this route also weakens and lessens the plasticity and strength of synapses. In addition, CaN binding of Ca2+ decreases the expression of Arc in AD and downregulates the CREB-BDNF pathway. The insulin signaling-dependent PKMζ production is also impaired by Aβ peptides and the AD-related gene ApoE4, which downregulates its expression in AD and contributes to memory impairment
